Pathway figure: Application of nanotechnology in breast cancer and PMA treatment targeting TRPA1 inhibition
Paper: TRPA1-Related Diseases and Applications of Nanotherapy. Dongki Yang, et al. Int J Mol Sci. 2024 Sep;25(17). PMC11395144, F2
Automatic matches of the figure's words to Homo sapiens gene names (unchecked): TRPA1, RAMP1, NOX1, MTOR, MLC1

Caption: Application of nanotechnology in breast cancer and PMA treatment targeting TRPA1 inhibition. (a) Nanoparticle-encapsulated antagonist DIPMA-MK-3207, a pH-responsive nanoparticle targeting endosomal CLR/RAMP1, enhances CGRP-induced pain relief efficacy by blocking TRPA1-related signaling.; (b) photothermal conjugated polymer nanoparticles (NPs-H) encapsulating HC-030031 (HC), a specific inhibitor of the near-infrared (NIR)-responsive TRPA1 ion channel, block the formation of Ca2+/CaM complexes when exposed to an 808 nm laser. As a result, chemotherapy resistance is reduced and tumor cell death is promoted. Red arrows: Pathway of disease suppression by nanoparticles, blue arrows: Pathway of disease development by TRPA1 activation
